Birc3 (MGI:MGI:1197007)
Organism: Mus musculus
Type: Gene Ontology causal activity model

Annotated activities:
- Birc3 acts causally upstream of or within cellular response to tumor necrosis factor [genetic interaction: PMID 18621737]
- Birc3 acts causally upstream of or within positive regulation of protein polyubiquitination [genetic interaction: PMID 18621737]
- Birc3 acts causally upstream of or within regulation of non-canonical NF-kappaB signal transduction [genetic interaction: PMID 18621737]